Data on one enzyme class from the literature (BRENDA)

Natural substrates and products:
- 7,8-dihydroneopterin + O2 -> 7,8-dihydroxanthopterin + formate + glycolaldehyde; Staphylococcus aureus, Escherichia coli [Wang 2006]
- 7,8-dihydroneopterin + O2 <=> 7,8-dihydroxanthopterin + formate + glycolaldehyde; Mycobacterium tuberculosis [Czekster 2012]

Cofactors:
- cofactor-independent; Staphylococcus aureus, Escherichia coli [Wang 2006]

KM:
- 0.000154 mM for 7,8-dihydroneopterin (at pH 7.0 and 25°C); Mycobacterium tuberculosis [Czekster 2012]

kcat:
- 0.0011 s-1 for 7,8-dihydroneopterin (at pH 7.0 and 25°C); Mycobacterium tuberculosis [Czekster 2012]

kcat/KM:
- 7.3 mM-1 s-1 for 7,8-dihydroneopterin (at pH 7.0 and 25°C); Mycobacterium tuberculosis [Czekster 2012]

Variants:
- Y53F (the substitution of a conserved tyrosine residue at the active site of dihydroneopterin aldolase by phenylalanine converts the enzyme to a cofactor-independent oxygenase, which generates mainly 7,8-dihydroxanthopterin rather than 6-hydroxymethyl-7,8-dihydropterin); Escherichia coli [Wang 2006]
- Y54F (the substitution of a conserved tyrosine residue at the active site of dihydroneopterin aldolase by phenylalanine converts the enzyme to a cofactor-independent oxygenase, which generates mainly 7,8-dihydroxanthopterin rather than 6-hydroxymethyl-7,8-dihydropterin); Staphylococcus aureus [Wang 2006]

Subunits:
- homotetramer (4 * 16585, electrospray ionization mass spectrometry); Mycobacterium tuberculosis [Czekster 2012]
- homotetramer (4 * 16716, calculated from amino acid sequence); Mycobacterium tuberculosis [Czekster 2012]

Molecular weight:
- 16585 Da (4 * 16585, electrospray ionization mass spectrometry); Mycobacterium tuberculosis [Czekster 2012]
- 16716 Da (4 * 16716, calculated from amino acid sequence); Mycobacterium tuberculosis [Czekster 2012]
- 62300 Da (sedimentation equilibrium analysis); Mycobacterium tuberculosis [Czekster 2012]

Cloning:
- expressed in Escherichia coli BL21(DE3) cells; Mycobacterium tuberculosis [Czekster 2012]

Purification:
- Ni-NTA column chromatography and Superdex 200 gel filtration; Mycobacterium tuberculosis [Czekster 2012]

Enzyme: EC 1.13.11.81: 7,8-dihydroneopterin oxygenase.
Synonyms: DHNA, dihydroneopterin oxygenase, Rv3607c, Y53F mutant of dihydroneopterin aldolase, Y54F mutant of dihydroneopterin aldolase
Protein:
- Staphylococcus aureus [Wang 2006]
- folB (P0AC16); Escherichia coli [Wang 2006]
- folB (P9WNC5); Mycobacterium tuberculosis [Czekster 2012]
Names used:
- DHNA; Mycobacterium tuberculosis [Czekster 2012]
- dihydroneopterin oxygenase; Staphylococcus aureus, Escherichia coli, Mycobacterium tuberculosis [Wang 2006, Czekster 2012]
- Rv3607c; Mycobacterium tuberculosis [Czekster 2012]
- Y53F mutant of dihydroneopterin aldolase (substitution of a conserved tyrosine residue at the active site of dihydroneopterin aldolase by phenylalanine converts the enzyme to a cofactor-independent oxygenase, which generates mainly 7,8-dihydroxanthopterin rather than 6-hydroxymethyl-7,8-dihydropterin); Escherichia coli [Wang 2006]
- Y54F mutant of dihydroneopterin aldolase (substitution of a conserved tyrosine residue at the active site of dihydroneopterin aldolase by phenylalanine converts the enzyme to a cofactor-independent oxygenase, which generates mainly 7,8-dihydroxanthopterin rather than 6-hydroxymethyl-7,8-dihydropterin); Staphylococcus aureus [Wang 2006]

References:
[Wang 2006] Wang, Y.; Scherperel, G.; Roberts, K.D.; Jones, A.D.; Reid, G.E.; Yan, H. A point mutation converts dihydroneopterin aldolase to a cofactor-independent oxygenase (2006), J. Am. Chem. Soc., 128, 13216-13223.
[Czekster 2012] Czekster, C.M.; Blanchard, J.S. One substrate, five products: reactions catalyzed by the dihydroneopterin aldolase from Mycobacterium tuberculosis (2012), J. Am. Chem. Soc., 134, 19758-19771.